Organism: Homo sapiens
Source: HGNC, mainclass

Members (6):
1. HEATR1, NOL11, UTP15, UTP4, WDR43, WDR75

Category: UTPa subcomplex